hsa-miR-939-3p
Homo sapiens, miRTarBase

Content: experimentally tested microRNA to target interactions; genes are those of the organism named

Weak evidence from HITS-CLIP, PMID 19536157 (26):
- CBX5 (chromobox 5)
- CDT1 (chromatin licensing and DNA replication factor 1)
- COA4 (cytochrome c oxidase assembly factor 4 homolog)
- CRCP (CGRP receptor component)
- DSTYK (dual serine/threonine and tyrosine protein kinase)
- ITPKB (inositol-trisphosphate 3-kinase B)
- KCNC3 (potassium voltage-gated channel subfamily C member 3)
- KCNK1 (potassium two pore domain channel subfamily K member 1)
- MPPED1 (metallophosphoesterase domain containing 1)
- MSH3 (mutS homolog 3)
- MT1A (metallothionein 1A)
- MTRF1L (mitochondrial translation release factor 1 like)
- PHF7 (PHD finger protein 7)
- PHKG2 (phosphorylase kinase catalytic subunit gamma 2)
- PLXNA2 (plexin A2)
- POLR2E (RNA polymerase II, I and III subunit E)
- PSMF1 (proteasome inhibitor subunit 1)
- RNF125 (ring finger protein 125)
- RNPEPL1 (arginyl aminopeptidase like 1)
- SH3D19 (SH3 domain containing 19)
- SHE (Src homology 2 domain containing E)
- SNRPD3 (small nuclear ribonucleoprotein D3 polypeptide)
- SPRED3 (sprouty related EVH1 domain containing 3)
- TERF1 (telomeric repeat binding factor 1)
- TMPRSS11BNL (TMPRSS11B N-terminal like (pseudogene))
- TRUB2 (TruB pseudouridine synthase family member 2)

Weak evidence from HITS-CLIP, PMID 23313552 (52):
- DNA2 (DNA replication helicase/nuclease 2)
- CENPL (centromere protein L)
- ZNF101 (zinc finger protein 101)
- CFAP107 (cilia and flagella associated protein 107)
- LYZ (lysozyme)
- FAM151B (family with sequence similarity 151 member B)
- PLXNA3 (plexin A3)
- ITPRIPL2 (ITPRIP like 2)
- ANKS4B (ankyrin repeat and sterile alpha motif domain containing 4B)
- TGFBR1 (transforming growth factor beta receptor 1)
- ANGPTL3 (angiopoietin like 3)
- PSMB9 (proteasome 20S subunit beta 9)
- PARD3 (par-3 family cell polarity regulator)
- AAR2 (AAR2 splicing factor)
- PLAC8 (placenta associated 8)
- MCTS1 (MCTS1 re-initiation and release factor)
- MRPS21 (mitochondrial ribosomal protein S21)
- DOCK7 (dedicator of cytokinesis 7)
- HMX3 (H6 family homeobox 3)
- C20orf144 (chromosome 20 open reading frame 144)
- UBXN2A (UBX domain protein 2A)
- NFATC2IP (nuclear factor of activated T cells 2 interacting protein)
- MOG (myelin oligodendrocyte glycoprotein)
- DDX19B (DEAD-box helicase 19B)
- PPIL4 (peptidylprolyl isomerase like 4)
- CNDP1 (carnosine dipeptidase 1)
- PPIL6 (peptidylprolyl isomerase like 6)
- HERPUD2 (HERPUD family member 2)
- C5AR2 (complement C5a receptor 2)
- ALDH1B1 (aldehyde dehydrogenase 1 family member B1)
- RTL8C (retrotransposon Gag like 8C)
- NCKAP1 (NCK associated protein 1)
- OR7D2 (olfactory receptor family 7 subfamily D member 2)
- FAHD1 (FAH domain containing oxaloacetate decarboxylase 1)
- FITM2 (fat storage inducing transmembrane protein 2)
- FAM234B (family with sequence similarity 234 member B)
- PTPRF (protein tyrosine phosphatase receptor type F)
- CHRFAM7A (CHRNA7 (exons 5-10) and FAM7A (exons A-E) fusion)
- CFAP97D1 (CFAP97 domain containing 1)
- IRGQ (immunity related GTPase Q)
- DCTN6 (dynactin subunit 6)
- TVP23C (trans-golgi network vesicle protein 23 homolog C)
- IRAK1BP1 (interleukin 1 receptor associated kinase 1 binding protein 1)
- RBM23 (RNA binding motif protein 23)
- ZYG11A (zyg-11 family member A, cell cycle regulator)
- GLG1 (golgi glycoprotein 1)
- STX4 (syntaxin 4)
- SAR1A (secretion associated Ras related GTPase 1A)
- ZNF383 (zinc finger protein 383)
- RPS19 (ribosomal protein S19)
- SIX4 (SIX homeobox 4)
- NLRP9 (NLR family pyrin domain containing 9)

Weak evidence from HITS-CLIP, PMID 23706177 (13):
EIF4EBP1 KCNE4 LIX1L MDM2 MIGA1 NF2 PRXL2C RBM28 RPL12 SUSD5 TMCO1 TRMO ZNF292

Weak evidence from HITS-CLIP, PMID 23824327 (133):
- ABCF3 (ATP binding cassette subfamily F member 3)
- ABHD2 (abhydrolase domain containing 2, acylglycerol lipase)
- ACAD8 (acyl-CoA dehydrogenase family member 8)
- ADK (adenosine kinase)
- ALDH5A1 (aldehyde dehydrogenase 5 family member A1)
- ALG1 (ALG1 chitobiosyldiphosphodolichol beta-mannosyltransferase)
- ALG14 (ALG14 UDP-N-acetylglucosaminyltransferase subunit)
- ANKFY1 (ankyrin repeat and FYVE domain containing 1)
- ANO7 (anoctamin 7)
- APTX (aprataxin)
- ARL10 (ARF like GTPase 10)
- AS3MT (arsenite methyltransferase)
- ASB8 (ankyrin repeat and SOCS box containing 8)
- BBS5 (Bardet-Biedl syndrome 5)
- BDP1 (BDP1 general transcription factor IIIB subunit)
- BMP3 (bone morphogenetic protein 3)
- C17orf75 (chromosome 17 open reading frame 75)
- C6orf132 (chromosome 6 open reading frame 132)
- CABP4 (calcium binding protein 4)
- CAVIN4 (caveolae associated protein 4)
- CBS (cystathionine beta-synthase)
- CHAF1B (chromatin assembly factor 1 subunit B)
- CSNK1E (casein kinase 1 epsilon)
- DEFB105A (defensin beta 105A)
- DEFB105B (defensin beta 105B)
- DHTKD1 (dehydrogenase E1 and transketolase domain containing 1)
- DIS3L (DIS3 like exosome 3'-5' exoribonuclease)
- E2F2 (E2F transcription factor 2)
- ELK1 (ETS transcription factor ELK1)
- ELOVL6 (ELOVL fatty acid elongase 6)
- EMC3 (ER membrane protein complex subunit 3)
- ENTPD1 (ectonucleoside triphosphate diphosphohydrolase 1)
- FAM227A (family with sequence similarity 227 member A)
- FAM229B (family with sequence similarity 229 member B)
- FKBP5 (FKBP prolyl isomerase 5)
- FRMD8 (FERM domain containing 8)
- FUS (FUS DNA/RNA binding protein)
- GDE1 (glycerophosphodiester phosphodiesterase 1)
- GGPS1 (geranylgeranyl diphosphate synthase 1)
- GJD3 (gap junction protein delta 3)
- GK5 (glycerol kinase 5)
- GOSR1 (golgi SNAP receptor complex member 1)
- GPR75 (G protein-coupled receptor 75)
- GSR (glutathione-disulfide reductase)
- HACE1 (HECT domain and ankyrin repeat containing E3 ubiquitin protein ligase 1)
- HAUS3 (HAUS augmin like complex subunit 3)
- HES2 (hes family bHLH transcription factor 2)
- HOXB5 (homeobox B5)
- HPSE (heparanase)
- IFT38 (intraflagellar transport 38)
- IGSF6 (immunoglobulin superfamily member 6)
- KDM2B (lysine demethylase 2B)
- KLHDC8A (kelch domain containing 8A)
- LACTB (lactamase beta)
- LETM2 (leucine zipper and EF-hand containing transmembrane protein 2)
- LILRA2 (leukocyte immunoglobulin like receptor A2)
- LIN9 (lin-9 DREAM MuvB core complex component)
- LYRM7 (LYR motif containing 7)
- MCCC2 (methylcrotonyl-CoA carboxylase subunit 2)
- MED28 (mediator complex subunit 28)
- METTL14 (methyltransferase 14, N6-adenosine-methyltransferase non-catalytic subunit)
- MGST3 (microsomal glutathione S-transferase 3)
- MRPS16 (mitochondrial ribosomal protein S16)
- MSANTD3 (Myb/SANT DNA binding domain containing 3)
- MYPN (myopalladin)
- NAV1 (neuron navigator 1)
- NEK9 (NIMA related kinase 9)
- NPR1 (natriuretic peptide receptor 1)
- NUP42 (nucleoporin 42)
- OCIAD2 (OCIA domain containing 2)
- OGFOD1 (2-oxoglutarate and iron dependent oxygenase domain containing 1)
- OLFML2A (olfactomedin like 2A)
- ORAI2 (ORAI calcium release-activated calcium modulator 2)
- OTUD7B (OTU deubiquitinase 7B)
- OXA1L (OXA1L mitochondrial inner membrane insertase)
- PANK3 (pantothenate kinase 3)
- PHAX (phosphorylated adaptor for RNA export)
- PI4K2B (phosphatidylinositol 4-kinase type 2 beta)
- PNPLA3 (patatin like domain 3, 1-acylglycerol-3-phosphate O-acyltransferase)
- POC1A (POC1 centriolar protein A)
- POFUT2 (protein O-fucosyltransferase 2)
- POU2F3 (POU class 2 homeobox 3)
- PRKAR2A (protein kinase cAMP-dependent type II regulatory subunit alpha)
- PRPSAP1 (phosphoribosyl pyrophosphate synthetase associated protein 1)
- PRSS21 (serine protease 21)
- PSME3IP1 (proteasome activator subunit 3 interacting protein 1)
- PURB (purine rich element binding protein B)
- PXMP4 (peroxisomal membrane protein 4)
- QTMAN (queuosine-tRNA mannosyltransferase)
- RBL1 (RB transcriptional corepressor like 1)
- RNF115 (ring finger protein 115)
- RNF135 (ring finger protein 135)
- RNF170 (ring finger protein 170)
- RUSC2 (RUN and SH3 domain containing 2)
- S1PR2 (sphingosine-1-phosphate receptor 2)
- SCRG1 (stimulator of chondrogenesis 1)
- SENP8 (SUMO peptidase family member, NEDD8 specific)
- SF3A1 (splicing factor 3a subunit 1)
- SHROOM4 (shroom family member 4)
- SLC10A6 (solute carrier family 10 member 6)
- SLC11A2 (solute carrier family 11 member 2)
- SLC16A4 (solute carrier family 16 member 4)
- SLC25A16 (solute carrier family 25 member 16)
- SLC35E2A (solute carrier family 35 member E2A (pseudogene))
- SLC4A4 (solute carrier family 4 member 4)
- SMAGP (small cell adhesion glycoprotein)
- SMIM15 (small integral membrane protein 15)
- SNRPD1 (small nuclear ribonucleoprotein D1 polypeptide)
- SRPX2 (sushi repeat containing protein X-linked 2)
- SSBP2 (single stranded DNA binding protein 2)
- STX1B (syntaxin 1B)
- SVOP (SV2 related protein)
- SYK (spleen associated tyrosine kinase)
- TACO1 (translational activator of cytochrome c oxidase I)
- TBC1D15 (TBC1 domain family member 15)
- TMEM181 (transmembrane protein 181)
- TRIM16L (tripartite motif containing 16 like (pseudogene))
- TUBD1 (tubulin delta 1)
- UGGT1 (UDP-glucose glycoprotein glucosyltransferase 1)
- USP49 (ubiquitin specific peptidase 49)
- VEGFC (vascular endothelial growth factor C)
- VSIG1 (V-set and immunoglobulin domain containing 1)
- VTA1 (vesicle trafficking 1)
- ZBTB16 (zinc finger and BTB domain containing 16)
- ZBTB8B (zinc finger and BTB domain containing 8B)
- ZNF333 (zinc finger protein 333)
- ZNF347 (zinc finger protein 347)
- ZNF445 (zinc finger protein 445)
- ZNF488 (zinc finger protein 488)
- ZNF519 (zinc finger protein 519)
- ZNF626 (zinc finger protein 626)
- ZNF785 (zinc finger protein 785)
- ZSCAN2 (zinc finger and SCAN domain containing 2)

Weak evidence from HITS-CLIP, PMID 24906430 (3):
GMPR, LANCL3, ZNF543

Weak evidence from HITS-CLIP, PMID 27418678 (7):
KLHL11, HSBP1, TSPAN14, OTULIN, PHETA1, UBC, CCDC69

Weak evidence from HITS-CLIP, PMID 28735896 (3):
NRG2 FURIN UQCRFS1

Weak evidence from PAR-CLIP, HITS-CLIP, PMID 21572407 (1):
F2

Weak evidence from PAR-CLIP, PMID 20371350 (4):
- AGO2 (argonaute RISC catalytic component 2)
- CDCP1 (CUB domain containing protein 1)
- CERS1 (ceramide synthase 1)
- PAPLN (papilin, proteoglycan like sulfated glycoprotein)

Weak evidence from PAR-CLIP, PMID 21572407 (57):
- GON7 (GON7 subunit of KEOPS complex)
- PAICS (phosphoribosylaminoimidazole carboxylase and phosphoribosylaminoimidazolesuccinocarboxamide synthase)
- ZNF417 (zinc finger protein 417)
- EIF3H (eukaryotic translation initiation factor 3 subunit H)
- TIMM8A (translocase of inner mitochondrial membrane 8A)
- PON1 (paraoxonase 1)
- PLIN5 (perilipin 5)
- GAPVD1 (GTPase activating protein and VPS9 domains 1)
- NPY4R (neuropeptide Y receptor Y4)
- SLC24A4 (solute carrier family 24 member 4)
- CNKSR3 (CNKSR family member 3)
- MRPS10 (mitochondrial ribosomal protein S10)
- QTRT2 (queuine tRNA-ribosyltransferase accessory subunit 2)
- PEX2 (peroxisomal biogenesis factor 2)
- PLEKHA3 (pleckstrin homology domain containing A3)
- FUT1 (fucosyltransferase 1 (H blood group))
- POLR3K (RNA polymerase III subunit K)
- ZC3HAV1 (zinc finger CCCH-type containing, antiviral 1)
- TNRC18P2 (trinucleotide repeat containing 18 pseudogene 2)
- APOC3 (apolipoprotein C3)
- PIGR (polymeric immunoglobulin receptor)
- CXCL10 (C-X-C motif chemokine ligand 10)
- FUT9 (fucosyltransferase 9)
- RGS17 (regulator of G protein signaling 17)
- RPS15A (ribosomal protein S15a)
- LIMD1 (LIM domain containing 1)
- ORC1 (origin recognition complex subunit 1)
- GABARAPL1 (GABA type A receptor associated protein like 1)
- AKR7A2 (aldo-keto reductase family 7 member A2)
- EMC1 (ER membrane protein complex subunit 1)
- ZNF43 (zinc finger protein 43)
- TOR1AIP1 (torsin 1A interacting protein 1)
- G3BP1 (G3BP stress granule assembly factor 1)
- SSH3 (slingshot protein phosphatase 3)
- ZBTB44 (zinc finger and BTB domain containing 44)
- ABL2 (ABL proto-oncogene 2, non-receptor tyrosine kinase)
- CNBP (CCHC-type zinc finger nucleic acid binding protein)
- SMU1 (SMU1 DNA replication regulator and spliceosomal factor)
- F2RL2 (coagulation factor II thrombin receptor like 2)
- C3 (complement C3)
- SAMD5 (sterile alpha motif domain containing 5)
- DNAH10OS (dynein axonemal heavy chain 10 opposite strand)
- VWA7 (von Willebrand factor A domain containing 7)
- XRCC2 (X-ray repair cross complementing 2)
- ZBTB24 (zinc finger and BTB domain containing 24)
- SSH2 (slingshot protein phosphatase 2)
- PDE12 (phosphodiesterase 12)
- SRSF9 (serine and arginine rich splicing factor 9)
- ZNF331 (zinc finger protein 331)
- COX6B1 (cytochrome c oxidase subunit 6B1)
- DNAJC28 (DnaJ heat shock protein family (Hsp40) member C28)
- SACK1F (scaffolding CK1 anchoring protein F)
- WDR13 (WD repeat domain 13)
- ATP8B3 (ATPase phospholipid transporting 8B3)
- PARP2 (poly(ADP-ribose) polymerase 2)
- TBCCD1 (TBCC domain containing 1)
- BAG1 (BAG cochaperone 1)

Weak evidence from PAR-CLIP, PMID 22012620 (4):
DNAAF3, NOM1, RUNX1, S100A2

Weak evidence from PAR-CLIP, PMID 22100165 (3):
- CLPX (caseinolytic mitochondrial matrix peptidase chaperone subunit X)
- PLCXD2 (phosphatidylinositol specific phospholipase C X domain containing 2)
- HIP1 (huntingtin interacting protein 1)

Weak evidence from PAR-CLIP, PMID 22291592 (2):
- ADAMTS17 (ADAM metallopeptidase with thrombospondin type 1 motif 17)
- ZBTB40 (zinc finger and BTB domain containing 40)

Weak evidence from PAR-CLIP, PMID 23446348 (8):
C1orf35, F8A2, F8A3, FEM1B, MLH1, PIK3R1, UGDH, ZNF460

Weak evidence from PAR-CLIP, PMID 23592263 (23):
- AVL9 (AVL9 cell migration associated)
- PRX (periaxin)
- BTF3L4 (basic transcription factor 3 like 4)
- UPK3BL1 (uroplakin 3B like 1)
- IKZF3 (IKAROS family zinc finger 3)
- NUFIP2 (nuclear FMR1 interacting protein 2)
- NANOS1 (nanos C2HC-type zinc finger 1)
- POLR2J3 (RNA polymerase II subunit J3)
- TRIP10 (thyroid hormone receptor interactor 10)
- EEPD1 (endonuclease/exonuclease/phosphatase family domain containing 1)
- SLC16A1 (solute carrier family 16 member 1)
- KHSRP (KH-type splicing regulatory protein)
- TRIM44 (TRIM family member 44)
- STMP1 (short transmembrane mitochondrial protein 1)
- CALR (calreticulin)
- LRRC58 (leucine rich repeat containing 58)
- PSMD3 (proteasome 26S subunit, non-ATPase 3)
- ATXN7L3 (ataxin 7 like 3)
- CTNS (cystinosin, lysosomal cystine transporter)
- VAV3 (vav guanine nucleotide exchange factor 3)
- AMOTL2 (angiomotin like 2)
- PPIC (peptidylprolyl isomerase C)
- SCARF2 (scavenger receptor class F member 2)

Weak evidence from PAR-CLIP, PMID 23708386 (1):
PADI3

Weak evidence from PAR-CLIP, PMID 26701625 (26):
RALY, BAP1, FIGNL1, PSMG4, KLC2, PGAM1, CTDSP1, ATG12, ZNF175, AHCYL2, ANP32B, FBXW8, GPR107, FBRS, ZNF835, NFIC, LMNB2, WBP11, TIRAP, DAZAP1, GPAT4, SLC43A2, SUSD6, SCAMP4, PCNP,
CLDN4

Weak evidence from PAR-CLIP, PMID 27292025 (73):
- AGTPBP1 (ATP/GTP binding carboxypeptidase 1)
- AOPEP (aminopeptidase O (putative))
- ARSL (arylsulfatase L)
- B3GALNT2 (beta-1,3-N-acetylgalactosaminyltransferase 2)
- BCAS4 (breast carcinoma amplified sequence 4)
- BROX (BRO1 domain and CAAX motif containing)
- C6orf141 (chromosome 6 open reading frame 141)
- CAD (carbamoyl-phosphate synthetase 2, aspartate transcarbamylase, and dihydroorotase)
- CAPZB (capping actin protein of muscle Z-line subunit beta)
- CARD6 (caspase recruitment domain family member 6)
- CCDC8 (coiled-coil domain containing 8 subunit of 3M complex)
- CD300LD (CD300 molecule like family member d)
- CLDN16 (claudin 16)
- CYP4F3 (cytochrome P450 family 4 subfamily F member 3)
- DDX52 (DExD-box helicase 52)
- DFFB (DNA fragmentation factor subunit beta)
- DSEL (dermatan sulfate epimerase like)
- EVC (EvC ciliary complex subunit 1)
- EXOSC2 (exosome component 2)
- FAM117B (family with sequence similarity 117 member B)
- FBXO47 (F-box protein 47)
- FOXJ3 (forkhead box J3)
- FOXL2NB (FOXL2 neighbor)
- FYTTD1 (forty-two-three domain containing 1)
- GLB1L3 (galactosidase beta 1 like 3)
- HACD2 (3-hydroxyacyl-CoA dehydratase 2)
- HERPUD1 (homocysteine inducible ER protein with ubiquitin like domain 1)
- HMGN2 (high mobility group nucleosomal binding domain 2)
- IFT54 (intraflagellar transport 54)
- KCNN3 (potassium calcium-activated channel subfamily N member 3)
- KDSR (3-ketodihydrosphingosine reductase)
- KIF5B (kinesin family member 5B)
- KLF10 (KLF transcription factor 10)
- KLK4 (kallikrein related peptidase 4)
- LAMC3 (laminin subunit gamma 3)
- LPIN3 (lipin 3)
- LRRC32 (leucine rich repeat containing 32)
- MARCHF6 (membrane associated ring-CH-type finger 6)
- MCRIP2 (MAPK regulated corepressor interacting protein 2)
- MRM3 (mitochondrial rRNA methyltransferase 3)
- MTHFD1 (methylenetetrahydrofolate dehydrogenase, cyclohydrolase and formyltetrahydrofolate synthetase 1)
- MTURN (maturin, neural progenitor differentiation regulator homolog)
- MTX3 (metaxin 3)
- NME1-NME2 (NME1-NME2 readthrough)
- ORC6 (origin recognition complex subunit 6)
- PCBD2 (pterin-4 alpha-carbinolamine dehydratase 2)
- PDF (peptide deformylase, mitochondrial)
- PIAS2 (protein inhibitor of activated STAT 2)
- PLEKHG2 (pleckstrin homology and RhoGEF domain containing G2)
- PRND (prion like protein doppel)
- PSENEN (presenilin enhancer, gamma-secretase subunit)
- RABGAP1L (RAB GTPase activating protein 1 like)
- RASSF9 (Ras association domain family member 9)
- REEP4 (receptor accessory protein 4)
- RETREG3 (reticulophagy regulator family member 3)
- RHNO1 (RAD9-HUS1-RAD1 interacting nuclear orphan 1)
- RHPN2 (rhophilin Rho GTPase binding protein 2)
- RPL23 (ribosomal protein L23)
- SMTNL2 (smoothelin like 2)
- SPC24 (SPC24 component of NDC80 kinetochore complex)
- TATDN3 (TatD DNase domain containing 3)
- TMEM169 (transmembrane protein 169)
- TNPO1 (transportin 1)
- TPRG1L (tumor protein p63 regulated 1 like)
- TRAPPC2B (trafficking protein particle complex subunit 2B)
- TRPV1 (transient receptor potential cation channel subfamily V member 1)
- TSPEAR-AS2 (TSPEAR antisense RNA 2)
- VHL (von Hippel-Lindau tumor suppressor)
- VHLL (VHL like)
- WT1 (WT1 transcription factor)
- ZNF451 (zinc finger protein 451)
- ZNF699 (zinc finger protein 699)
- ZNF850 (zinc finger protein 850)
